Reaction: 3-nitrophenol (MNXM14595) + aldehydo-D-xylose (MNXM734573) = 3-Nitrophenyl-beta-D-xylopyranoside (MNXM164254) + H2O (WATER)
Not balanced or not checked.

The same reaction in each source database:
- SABIO-RK: H2O + 3-Nitrophenyl-beta-D-xylopyranoside = D-Xylose + 3-Nitrophenol

Names: xylan 1,4-beta-xylosidase
EC numbers: 3.2.1.37 (xylan 1,4-beta-xylosidase)
Source identifiers: SABIO-RK 7722
MetaNetX MNXR133431
